ACER3 (Homo sapiens): relations recorded in KEGG
The pairs below are inferred automatically from reactions and complexes. Any citations are for those, not for the pair itself.

ACER3 catalyses a step that follows the step catalysed by JMJD7-PLA2G4B; LIPA; LPCAT4; LPL; MGLL; MOGAT3; PLA2G10; PLA2G12A; PLA2G12B; PLA2G1B; PLA2G2A; PLA2G2C; PLA2G2D; PLA2G2E; PLA2G2F; PLA2G3; PLA2G4A; PLA2G4B; PLA2G4E; PLA2G5; PLA2G6; PLB1; PNLIPRP2; RPE65.